Organism: Pseudomonas fluorescens (strain SBW25)

Sub-pathway: protoheme from protoporphyrin-IX
Step 1 of 1: Ferrochelatase, gene hemH (PFLU_0756), UniProt C3KDN7, EC 4.98.1.1
  heme b + 2 H(+) = protoporphyrin IX + Fe(2+) [RHEA:22584]
  Location: Cytoplasm
  Evidence for the pathway: by sequence model

Pathway: protoheme biosynthesis (porphyrin-containing compound metabolism) in Pseudomonas fluorescens (strain SBW25).
